Glycolysis in Psychrobacter sp. (strain PRwf-1)

Class: Carbohydrate degradation

Sub-pathway: D-glyceraldehyde 3-phosphate from glycerone phosphate
Step 1 of 1: Triosephosphate isomerase, gene tpiA (PsycPRwf_0152), UniProt A5WBS1, EC 5.3.1.1
  D-glyceraldehyde 3-phosphate = dihydroxyacetone phosphate [RHEA:18585]
  Location: Cytoplasm
  Evidence for the pathway: by sequence model

Sub-pathway: pyruvate from D-glyceraldehyde 3-phosphate
Step 2 of 5: Phosphoglycerate kinase, gene pgk (PsycPRwf_1426), UniProt A5WFD0, EC 2.7.2.3
  (2R)-3-phosphoglycerate + ATP = (2R)-3-phospho-glyceroyl phosphate + ADP [RHEA:14801]
  Location: Cytoplasm
  Evidence for the pathway: by sequence model
Step 4 of 5: Enolase, gene eno (PsycPRwf_1664), UniProt A5WG13, EC 4.2.1.11
  (2R)-2-phosphoglycerate = phosphoenolpyruvate + H2O [RHEA:10164]
  Cofactors: Mg(2+)
  Location: Cytoplasm. Secreted. Cell surface
  Evidence for the pathway: by sequence model
